Candidate Homo sapiens genes, from OCR of the figure and alias matching: IL23R, DANCR, HOTAIR, H19, STAT3, IL1B, GAS5, IL17RC, TRAF6, MALAT1
Candidate Mus musculus genes, from OCR of the figure and alias matching: Dancr, Hotair, H19, Stat3, Gas5, Il17ra, Act1, Traf6, Malat1

Caption: Production and signaling pathways of IL-17 and regulatory lncRNAs in the process. Left panel. TH17 cells differentiate upon receiving IL-23, IL-6 and other cytokine signaling. Activated IL-6 and IL-23 receptors leads to phosphorylation and dimerization of STAT3 which subsequently initiates the expression of genes related to TH17 programming. LncRNAs such as DANCR and HOTAIR stimulate STAT3 dimerization in a similar manner to that of in the IL-6 pathway, whereas H19 sponges miR-22-5p and miR-675-5p to stimulate IL-17 production. GAS5 inhibits TH17 differentiation by promoting STAT3 degradation and suppresses RORγt and IL-17 expression. Right panel. IL-17 from TH17 cells dimerizes and binds to IL-17RA/C, which activates Act1 and then TRAF6 to facilitate nuclear translocation of CBEP, AP-1 and NF-κB and thus the release of IL-6, TNF-⍺ and CXCs. This pathway also induces the expression of the lncRNA AK018453, which, together with PACER and MALAT1, enhances NF-kB-mediated IL-17-dependent responses. Whereas TRAF3IP2-AS1 downregulated the expression of Act1 and suppress the effect of IL-17.
Paper: Assessing the suitability of long non-coding RNAs as therapeutic targets and biomarkers in SARS-CoV-2 infection. Yichen Zhong, et al. Front Mol Biosci. 2022;9:975322. PMC9424846, F4
Pathway figure: Assessing the suitability of long non-coding RNAs as therapeutic targets and biomarkers in SARS-CoV-2 infection
